A KEGG ortholog group

Functional classification
* KEGG Orthology (KO) > Brite Hierarchies > Protein families: signaling and cellular processes > Bacterial toxins
* Bacterial toxins > Type III toxins: Intracellular toxins > ADP-ribosyltransferase > Exototoxin-A (ETA)

Name of this ortholog: exotoxin A
KEGG ortholog K11020
Symbol: toxA
EC: 2.4.2.-

Genes in model organisms
* Pseudomonas aeruginosa PAO1: toxA

References
* Yates SP et al. Structure-function analysis of water-soluble inhibitors of the catalytic domain of exotoxin A from Pseudomonas aeruginosa. Biochem J 385:667-75 (2005) PMID:15458385
